Organism: Homo sapiens

Subunits
Centromere protein C (CENPC, UniProt Q03188). Component of the CENPA-NAC (nucleosome-associated) complex, a complex that plays a central role in assembly of kinetochore proteins, mitotic progression and chromosome segregation. The CENPA-NAC complex recruits the CENPA-CAD (nucleosome distal) complex and may be involved in incorporation of newly synthesized CENPA into centromeres. CENPC recruits DNA methylation and DNMT3B to both centromeric and pericentromeric satellite repeats and regulates the histone code in these regions.
Centromere protein H (CENPH, UniProt Q9H3R5). Component of the CENPA-NAC (nucleosome-associated) complex, a complex that plays a central role in assembly of kinetochore proteins, mitotic progression and chromosome segregation. The CENPA-NAC complex recruits the CENPA-CAD (nucleosome distal) complex and may be involved in incorporation of newly synthesized CENPA into centromeres. Required for chromosome congression and efficiently align the chromosomes on a metaphase plate.
Centromere protein M (CENPM, UniProt Q9NSP4). Component of the CENPA-NAC (nucleosome-associated) complex, a complex that plays a central role in assembly of kinetochore proteins, mitotic progression and chromosome segregation. The CENPA-NAC complex recruits the CENPA-CAD (nucleosome distal) complex and may be involved in incorporation of newly synthesized CENPA into centromeres.
Centromere protein N (CENPN, UniProt Q96H22). Component of the CENPA-NAC (nucleosome-associated) complex, a complex that plays a central role in assembly of kinetochore proteins, mitotic progression and chromosome segregation. The CENPA-NAC complex recruits the CENPA-CAD (nucleosome distal) complex and may be involved in incorporation of newly synthesized CENPA into centromeres. CENPN is the first protein to bind specifically to CENPA nucleosomes and the direct binding of CENPA nucleosomes by CENPN is required for centromere assembly. Required for chromosome congression and efficiently align the chromosomes on a metaphase plate.
Centromere protein T (CENPT, UniProt Q96BT3). Component of the CENPA-NAC (nucleosome-associated) complex, a complex that plays a central role in assembly of kinetochore proteins, mitotic progression and chromosome segregation. The CENPA-NAC complex recruits the CENPA-CAD (nucleosome distal) complex and may be involved in incorporation of newly synthesized CENPA into centromeres. Part of a nucleosome-associated complex that binds specifically to histone H3-containing nucleosomes at the centromere, as opposed to nucleosomes containing CENPA. Component of the heterotetrameric CENP-T-W-S-X complex that binds and supercoils DNA, and plays an important role in kinetochore assembly. CENPT has a fundamental role in kinetochore assembly and function. It is one of the inner kinetochore proteins, with most further proteins binding downstream. Required for normal chromosome organization and normal progress through mitosis.
Centromere protein U (CENPU, UniProt Q71F23). Component of the CENPA-NAC (nucleosome-associated) complex, a complex that plays a central role in assembly of kinetochore proteins, mitotic progression and chromosome segregation. The CENPA-NAC complex recruits the CENPA-CAD (nucleosome distal) complex and may be involved in incorporation of newly synthesized CENPA into centromeres. Plays an important role in the correct PLK1 localization to the mitotic kinetochores. A scaffold protein responsible for the initial recruitment and maintenance of the kinetochore PLK1 population until its degradation. Involved in transcriptional repression.

Enzyme or complex: CENP-A nucleosome associated complex